Immunological regulatory IL-10 and MAP kinase pathways
Common and Divergent Immune Response Signaling Pathways Discovered in Peripheral Blood Mononuclear Cell Gene Expression Patterns in Presymptomatic and Clinically Apparent Malaria . Christian F. Ockenhouse, et al. Infect Immun. 2006 Oct;74(10):5561-5573. PMC1594921, FIG. 6

Biological interaction pathways of genes induced in natural but not in experimental infection representing the immunological regulatory IL-10 and MAP kinase pathways created using Pathway Architect software. VEGF, vascular endothelial growth factor.

Automatic matches of the figure's words to Homo sapiens gene names (unchecked): FOS, MAPK1, TRAF6, IL16, ATF2, MAP2K4, MAPK14, RIPK2, JUND, PTGS2, ADA, EPOR, ETS2, SOCS3, JUN, CD4, MOS, CAT, CASP9, EREG, CRK, RB1, PSME3, FGF1, NOS1, PTEN, SP3
